Reaction: S-adenosyl-L-homocysteine (MNXM1102167) + H(+) (MNXM1) + an N6-methyladenine2030 in 23S rRNA (MNXM98609) = S-adenosyl-L-methionine (MNXM1363767) + adenine2030 in 23S rRNA (MNXM97882)
Mass and charge balanced.
Compounds:
- S-adenosyl-L-homocysteine (MNXM1102167; chebi:57856), C14H20N6O5S, charge 0, SMILES NC1=NC=NC2=C1N=CN2[C@@H]1O[C@H](CSCC[C@H]([NH3+])C(=O)[O-])[C@@H](O)[C@H]1O
- H(+) (MNXM1; mnx:PROTON), H, charge 1, SMILES [H+]
- an N6-methyladenine2030 in 23S rRNA (MNXM98609; metacycM:23S-rRNA-N6-methyladenine-2030), C11H13N5O10P2*2, charge -2, SMILES [*]OP(=O)([O-])OC[C@H]1O[C@@H](N2C=NC3=C(NC)N=CN=C32)[C@H](O)[C@@H]1OP(=O)([O-])O[*]
- S-adenosyl-L-methionine (MNXM1363767; chebi:59789), C15H23N6O5S, charge 1, SMILES C[S+](CC[C@H]([NH3+])C(=O)[O-])C[C@H]1O[C@@H](N2C=NC3=C2N=CN=C3N)[C@H](O)[C@@H]1O
- adenine2030 in 23S rRNA (MNXM97882; metacycM:23S-rRNA-adenine-2030), C10H11N5O10P2*2, charge -2, SMILES [*]OP(=O)([O-])OC[C@H]1O[C@@H](N2C=NC3=C(N)N=CN=C32)[C@H](O)[C@@H]1OP(=O)([O-])O[*]

The same reaction in each source database:
- MetaCyc: S-adenosyl-L-methionine + adenine2030 in 23S rRNA => an N6-methyladenine2030 in 23S rRNA + S-adenosyl-L-homocysteine + H+

Names: 23S rRNA (adenine(2030)-N(6))-methyltransferase
EC numbers: 2.1.1.266 (23S rRNA (adenine(2030)-N(6))-methyltransferase)
Source identifiers: MetaCyc RXN0-6998
MetaNetX MNXR123356
